Possible Homo sapiens genes, matched automatically to the figure's text: IRF3, STAT3, PDC, TLR2

Caption: The mechanism of action of HSV-1 therapy. (A) Propranolol blocks β-adrenergic binding to β-adrenergic receptors, leading to a restriction of Gαs-mediated cAMP synthesis. This restriction limits the transient flux of intracellular cAMP to activate PKA production and inhibits its phosphorylation to produce BARK. activation of Src kinase is dependent on BARK, and its inhibition in turn inhibits activation of the transcription factor STAT3. This series of reactions inhibit the type I IFN-mediated antiviral response and promotes the normal replication and propagation of HSV-1, thus exerting an oncolytic effect. (B) HSV-1 stimulates the production of type I IFN by pDC, which activates NK cells to exert a direct killing effect on tumor cells. (C) HSV-1 stimulates the release of type II IFN by NK cells through the TLR2/NF-κB signaling pathway. Type II IFNs released by NK cells recruit macrophages, DC cells, and other immune cells, which act as immune agents to remove tumor cells. (D) The viral polymerase synthesis factor UL42 is able to interact with the host transcription factor IRF3. This interaction inhibits IRF3 phosphorylation and downstream IFN-β gene transcription, thereby suppressing IFN-β expression and thus the antiviral effect. The virus is consequently able to replicate and spread normally, exerting an oncolytic effect.
Paper: The gamble between oncolytic virus therapy and IFN. Qingbo Li, et al. Front Immunol. 2022;13:971674. PMC9453641, F3
Pathway figure: Gamble between oncolytic virus therapy and IFN
